iso-precytochalasin (cpd41587) in ModelSEED biochemistry

formula C28H33NO4, charge 0; SMILES CC1=C[C@@H]2/C=C/C[C@H](C)C(=O)/C(C)=C/CC(=O)O[C@@]23C(=O)N[C@@H](Cc2ccccc2)[C@@H]3[C@@H]1C; InChIKey WVTWBOYGCFLJLV-JDQBXGEPSA-N

Synonyms: (4E,7S,9E,10aS,13S,13aS,14S,16aR)-14-benzyl-5,7,12,13-tetramethyl-8,10a,13,13a,14,15-hexahydro-2H-oxacyclododecino[2,3-d]isoindole-2,6,16(3H,7H)-trione; isoprecytochalasin

ChEBI 87838

Formed in:
- NADPH + O2 + H+ + ketocytochalasin => H2O + NADP + iso-precytochalasin (rxn52495)
Consumed in:
- NADPH + O2 + H+ + iso-precytochalasin <=> H2O + NADP + cytochalasin Z16 (rxn52496)